tetramycolyl-hexaarabinoside--tdm1--tdm2-tre---Mtb (cpd16992) in ModelSEED biochemistry

formula C368H706O41, charge 0, mass 5778.0

BiGG tmha1

Formed in:
- TRHL + trehalose-dimycolate--alpha-mycolate--methoxymycolate-tdm1 + trehalose-dimycolate--alpha-mycolate--methoxymycolate-tdm2 <=> 2 H2O + tetramycolyl-hexaarabinoside--tdm1--tdm2-tre---Mtb (rxn13537)
Consumed in:
- tetramycolyl-hexaarabinoside--tdm1--tdm2-tre---Mtb <=> tetra-mycolyl-hexa-arabinose-compounds--all (rxn13543)